# Prickle / espinas / testin
Organism: Homo sapiens
Source: UniProt family, family

Members (5):
1. PRICKLE1, PRICKLE2, PRICKLE3, PRICKLE4, TES